# D-myo-inositol 1,3,4,5-tetrakisphosphate 5-phosphohydrolase
KEGG reaction R03430

Equation
1D-myo-Inositol 1,3,4,5-tetrakisphosphate + H2O <=> 1D-myo-Inositol 1,3,4-trisphosphate + Orthophosphate

Compounds
  H2O (C00001, H2O)
  Orthophosphate (C00009, H3PO4)
  1D-myo-Inositol 1,3,4-trisphosphate (C01243, C6H15O15P3)
  1D-myo-Inositol 1,3,4,5-tetrakisphosphate (C01272, C6H16O18P4)

Substrate-product pairs
  1D-myo-Inositol 1,3,4-trisphosphate / 1D-myo-Inositol 1,3,4,5-tetrakisphosphate (RC00078)

Pathways
  Inositol phosphate metabolism (map00562)
  Metabolic pathways (map01100)

Modules
  Inositol phosphate metabolism, Ins(1,3,4,5)P4 => Ins(1,3,4)P3 => myo-inositol (M00131)

Enzymes
  inositol-polyphosphate 5-phosphatase (EC 3.1.3.56)

Orthologs
  inositol polyphosphate 5-phosphatase INPP5A (INPP5A, K01106): human INPP5J, INPP5A, INPP5K
  type I inositol polyphosphate 5-phosphatase IP5P1/2 (IP5P1_2, K24221): Arabidopsis IP5PI, IP5PII
  inositol polyphosphate 5-phosphatase INPP5J/K (INPP5J_K, K24222): human INPP5J, INPP5K

Cross-references
  RHEA: 11395
